Organism: Bos taurus (Bovine)

Sub-pathway: L-arginine from L-ornithine and carbamoyl phosphate
Step 2 of 3: Argininosuccinate synthase, gene ASS1, UniProt P14568, EC 6.3.4.5
  L-citrulline + L-aspartate + ATP = 2-(N(omega)-L-arginino)succinate + AMP + diphosphate + H(+) [RHEA:10932]
  Location: Cytoplasm, cytosol
  Evidence for the pathway: by similarity
Step 3 of 3: Argininosuccinate lyase, gene ASL, UniProt Q3SZJ0, EC 4.3.2.1
  2-(N(omega)-L-arginino)succinate <=> fumarate + L-arginine [RHEA:24020]
  Regulation: Enzyme activity is regulated by acetylation.
  Evidence for the pathway: by similarity

Pathway: L-arginine biosynthesis (amino-acid biosynthesis) in Bos taurus (Bovine).
